maysin biosynthesis

Organisms with evidence: Zea mays, Zea mays
Source: PlantCyc 17.0

Identifier: PWY-5793
Pathway class: Flavone Biosynthesis
Linked pathways: luteolin -> luteolin biosynthesis
Expected taxonomic range: Zea mays
References: PMID 15220389

Summary:
Maysin is a C-glucosyl flavone provides natural resistance against corn earworm in maize silk. Quantitative Trait Locus (QTL) and chemical analysis of salmen silk phenotype (sm) mutants revealed sm1 and sm2 encodes or controls a glucose modifying and rhamnosyltransferase enzymes respectively. Chemical analysis of various mutants indicate that the order of the late steps in maysin synthesis is isoorientin, rhamnosylisoorientin, maysin [PMID 15220389].

Reactions in order:
1. dTDP-β-L-rhamnose + isoorientin => α-L-rhamnosylisoorientin + dTDP + H+ (EC 2.4.1; RXN-9082)
   enzyme: 1,2-rhamnosyltransferase [Zea mays], encoded by sm2. Note: 1, 2-rhamnosyltransferase catalizes the conjucation of rhamnosyl to the C2 position of the glucose moiety in the isoorientin. There are other rhamnosyltransferases called 1-6 rhamnosyltransferase which add rhamnosyl to the C6 position of the glucose moiety.
2. α-L-rhamnosylisoorientin => maysin + H2O (EC 4.2.1; RXN-9085)
   no enzyme is linked to this step in the database

Genes (1): sm2
